Lysine degradation in an unnamed organism
Subsystem of iRhto1108C (BioModels MODEL2408140001), a genome-scale metabolic model of an unnamed organism. It holds 12 reactions and 15 genes.
The model assigns no subsystems; reactions are grouped by the KEGG pathway of their KEGG reaction, so a group may be only a fragment of its pathway.

reaction | equation | compartment | EC | gene rule | PMID
AATA_c: 2-aminoadipate transaminase | 2-oxoadipic acid + L-glutamate <-> L-2-aminoadipate + 2-oxoglutarate | cytoplasm | 2.6.1.39 | ARO8 [rt7471] or BNA3 [rt0172] or rt4039 | -
AASADy_c: L-aminoadipate-semialdehyde dehydrogenase (NADPH) | L-2-aminoadipate + ATP + H+ + NADPH -> L-allysine + AMP + NADP(+) + diphosphate | cytoplasm | 1.2.1.31 | LYS2 [rt1127] and LYS5 [rt1852] | -
SACCD1_c: saccharopine dehydrogenase (NADP, L-glutamate forming) | L-allysine + L-glutamate + H+ + NADPH -> H2O + NADP(+) + L-saccharopine | cytoplasm | 1.5.1.10 | LYS9 [rt8465] | -
SACCD2_c: saccharopine dehydrogenase (NAD, L-lysine forming) | H2O + NAD + L-saccharopine -> 2-oxoglutarate + H+ + L-lysine + NADH | cytoplasm | 1.5.1.7 | LYS1 [rt5719] or LYS9 [rt8465] | -
GBBOX_c: Gamma-butyrobetaine dioxygenase | 2-oxoglutarate + Gamma-butyrobetaine + oxygen -> carbon dioxide + (R)-carnitine + succinate | cytoplasm | 1.14.11.1 | AIM17 [rt6692] | -
LYSN6MOX_c: L-lysine N6-monooxygenase | L-lysine + NADPH + oxygen -> N6-hydroxy-L-lysine + H2O + NADP(+) | cytoplasm | 1.14.13.59 | rt2880 | -
ACACT40ir_c: acetyl-CoA C-acetyltransferase | 2 acetyl-CoA -> acetoacetyl-CoA + coenzyme A | cytoplasm | 2.3.1.9 | ERG10 [rt0310] | -
ACACT40i_x: acetyl-CoA C-acyltransferase (acetyl-CoA) | acetoacetyl-CoA + coenzyme A -> 2 acetyl-CoA | peroxisome | 2.3.1.9 | POT1 [rt5445] or POTx2_rt [rt6860] or POTx3_rt [rt0697] | -
TMLYSOX_m: Trimethyllysine dioxygenase | 2-oxoglutarate + oxygen + N6,N6,N6-Trimethyl-L-lysine -> 3-Hydroxy-N6,N6,N6-trimethyl-L-lysine + carbon dioxide + succinate | mitochondrion | 1.14.11.8 | rt0812 | -
GHMT3_m: Glycine hydroxymethyltransferase (trimethyllysine) | 3-Hydroxy-N6,N6,N6-trimethyl-L-lysine + H+ -> 4-Trimethylammoniobutanal + L-glycine | mitochondrion | 4.1.2.- | unknown gene | -
TMABADH_m: 4-Trimethylaminobutyraldehyde dehydrogenase | 4-Trimethylammoniobutanal + H2O + NAD -> 4-Trimethylammoniobutanoate + 2 H+ + NADH | mitochondrion | 1.2.1.3 | HFD1 [rt7955] | -
BBOX_m: gamma-butyrobetaine:2-oxoglutarate dioxygenase | 4-Trimethylammoniobutanoate + 2-oxoglutarate + oxygen -> carbon dioxide + (R)-carnitine + succinate | mitochondrion | 1.14.11.1 | AIM17 [rt6692] | -